Reaction: PHOB-MONOMER (MNXM589170) + PHOSPHO-PHOR (MNXM680543) = PHOR-MONOMER (MNXM589175) + PHOSPHO-PHOB (MNXM680540)
Not balanced or not checked.

The same reaction in each source database:
- ModelSEED: PHOB-MONOMER + PHOSPHO-PHOR = PHOR-MONOMER + PHOSPHO-PHOB

Names: PHOBR-RXN.c

Source identifiers: ModelSEED rxn28063
MetaNetX MNXR178183
